Ligand: IL22RA2
Organism: Homo sapiens
Protein name: Interleukin-22 receptor subunit alpha-2

Receptors in cell-cell communication lists:
IL22 (Interleukin-22): listed by HPMR (via LIANA); most lists have ligand and receptor the other way round